Curated chemical-gene interactions, Comparative Toxicogenomics Database
Organism: Homo sapiens

The compound results in increased activity of protein:
- CASP3, CASP8, CASP9 (PMID 21640085)
- AHR (PMID 29191726)
- HTR3A (PMID 26456648)
- TRPV3 (PMID 16617338)

The compound affects the localization of protein:
- AIFM1 (PMID 21640085)

The compound results in increased expression of protein:
- BAX (PMID 21640085)

The compound results in decreased expression of protein:
- BCL2 (PMID 21640085)

The compound results in increased expression of mRNA:
- CYP1A1 (PMID 29191726)

Interactions in context:
- [4-cymene co-treated with gamma-terpinene co-treated with the compound co-treated with carvacrol] inhibits the reaction [Tetrachlorodibenzodioxin results in increased activity of AHR protein] (PMID 29191726)
- [4-cymene co-treated with gamma-terpinene co-treated with the compound co-treated with carvacrol] results in increased activity of AHR protein (PMID 29191726)
- [4-cymene co-treated with gamma-terpinene co-treated with the compound] inhibits the reaction [Tetrachlorodibenzodioxin results in increased activity of AHR protein] (PMID 29191726)
- [4-cymene co-treated with gamma-terpinene co-treated with the compound] results in increased activity of AHR protein (PMID 29191726)
- the compound inhibits the reaction [Tetrachlorodibenzodioxin results in increased activity of AHR protein] (PMID 29191726)
- the compound inhibits the reaction [Diethylhexyl Phthalate results in increased activity of CAT protein] (PMID 35521929)
- the compound inhibits the reaction [Tetrachlorodibenzodioxin results in increased expression of CYP1A1 mRNA] (PMID 29191726)
- the compound inhibits the reaction [Acetaminophen results in increased expression of IL1B mRNA] (PMID 26801986)
- the compound inhibits the reaction [Acetaminophen results in increased expression of TNF mRNA] (PMID 26801986)
- UGT1A1 protein results in increased glucuronidation of the compound (PMID 14557274)
- UGT1A10 protein results in increased glucuronidation of the compound (PMID 14557274)
- UGT1A7 protein results in increased glucuronidation of the compound (PMID 14557274)
- UGT1A8 protein results in increased glucuronidation of the compound (PMID 14557274)
- UGT1A9 protein results in increased glucuronidation of the compound (PMID 14557274)

Effects on cell and tissue processes:
- the compound inhibits the reaction [Diethylhexyl Phthalate results in decreased cellular metabolic process], in HEK293 Cells (PMID 35521929)
- the compound inhibits the reaction [Diethylhexyl Phthalate results in increased DNA catabolic process, endonucleolytic], in HEK293 Cells (PMID 35521929)
- the compound inhibits the reaction [[Acetaminophen affects glutathione metabolic process] which results in decreased abundance of Glutathione], in Hep G2 Cells (PMID 26801986)
- the compound inhibits the reaction [[Diethylhexyl Phthalate affects glutathione metabolic process] which results in decreased abundance of Glutathione], in HEK293 Cells (PMID 35521929)
- the compound inhibits the reaction [[Diethylhexyl Phthalate affects glutathione metabolic process] which results in increased abundance of Glutathione Disulfide], in HEK293 Cells (PMID 35521929)
- the compound inhibits the reaction [[Diethylhexyl Phthalate affects lipid catabolic process] which results in increased abundance of Malondialdehyde], in HEK293 Cells (PMID 35521929)
- the compound inhibits the reaction [[Acetaminophen results in increased membrane lipid catabolic process] which results in increased abundance of Malondialdehyde], in Hep G2 Cells (PMID 26801986)
- the compound inhibits the reaction [Acetaminophen results in increased negative regulation of cell population proliferation], in Hep G2 Cells (PMID 26801986)
- the compound inhibits the reaction [Acetaminophen results in increased negative regulation of superoxide dismutase activity], in Hep G2 Cells (PMID 26801986)
- Ruthenium Red inhibits the reaction [the compound results in increased positive regulation of calcium ion import across plasma membrane], in Podocytes, Cell Line (PMID 28945920)
- the compound results in increased positive regulation of calcium ion import across plasma membrane, in Podocytes, Cell Line (PMID 28945920)
- the compound inhibits the reaction [[Diethylhexyl Phthalate affects reactive oxygen species metabolic process] which results in increased abundance of Reactive Oxygen Species], in HEK293 Cells, Intracellular Space (PMID 35521929)
- the compound inhibits the reaction [Diethylhexyl Phthalate results in increased superoxide dismutase activity], in HEK293 Cells (PMID 35521929)

Compound: Thymol (MeSH D013943)
